MNXR137703: L-aspartate oxidase

Reaction: L-aspartate + methylmenaquinone 7 = Iminoaspartate + methymenaquinol 7
Not balanced or not checked.
Compounds:
- L-aspartate (MNXM1364497; chebi:29991), C4H6NO4, charge -1, SMILES [NH3+][C@@H](CC(=O)[O-])C(=O)[O-]
- methylmenaquinone 7 (MNXM1755; seedM:cpd17027)
- Iminoaspartate (MNXM1370457; seedM:cpd03470), C4H4NO4, charge -1, SMILES [NH3+]C(=CC(=O)[O-])C(=O)[O-]
- methymenaquinol 7 (MNXM1843; seedM:cpd17026)

The same reaction in each source database:
- ModelSEED rxn13761 (L-aspartate oxidase; ASPO9): L-Aspartate + methylmenaquinone 7 = Iminoaspartate + methymenaquinol 7
